phosphate + ATP = ADP + diphosphate
Rhea reaction RHEA:29431

Left side:
- phosphate [hydrogenphosphate]: CHEBI:43474; formula HO4P, charge -2; SMILES O=P([O-])([O-])O
- ATP [ATP(4−)]: CHEBI:30616; formula C10H12N5O13P3, charge -4; SMILES Nc1ncnc2c1ncn2[C@@H]1O[C@H](COP(=O)([O-])OP(=O)([O-])OP(=O)([O-])[O-])[C@@H](O)[C@H]1O
Right side:
- ADP [ADP(3−)]: CHEBI:456216; formula C10H12N5O10P2, charge -3; SMILES Nc1ncnc2c1ncn2[C@@H]1O[C@H](COP(=O)([O-])OP(=O)([O-])[O-])[C@@H](O)[C@H]1O
- diphosphate [diphosphate(3−)]: CHEBI:33019; formula HO7P2, charge -3; SMILES O=P([O-])([O-])OP(=O)([O-])O
Reaction SMILES (left to right): O=P([O-])([O-])O.NC1=NC=NC2=C1N=CN2[C@@H]1O[C@H](COP(=O)([O-])OP(=O)([O-])OP(=O)([O-])[O-])[C@@H](O)[C@H]1O>>NC1=NC=NC2=C1N=CN2[C@@H]1O[C@H](COP(=O)([O-])OP(=O)([O-])[O-])[C@@H](O)[C@H]1O.O=P([O-])([O-])OP(=O)([O-])O
Status: approved, chemically balanced.
